Possible Homo sapiens genes, matched automatically to the figure's text: ZEB2, MTOR, STAT3, HOTAIR, OGFR, ATG3, ATG7, ZEB1, RBM38, MT-CO2, USP22, SIRT1, HULC, PTEN

Caption: (A) Signaling pathway of ATB: ATB affects cell invasion, metastasis, and colonization by up-regulating EMT and STAT3 pathway. (B) Signaling pathway of MALAT1: MALAT1 affects cell invasion, metastasis, proliferation, migration, and apoptosis mainly through up-regulating EMT, Wnt pathway, STAT3 pathway, and mTOR pathway. (C) Signaling pathway of HOTAIR: HOTAIR affects cell invasion, migration, autophagy, proliferation, metastasis, and glycolysis by up-regulating EMT, mTOR pathway, and STAT3 pathway. (D) Signaling pathway of HULC: HULC affects cell proliferation and autophagy by up-regulating AKT/PI3K pathway.
Paper: Targeting Long Non-Coding RNAs in Hepatocellular Carcinoma: Progress and Prospects. Xinrong Lin, et al. Front Oncol. 2021;11:670838. PMC8267409, F2
Pathway figure: Targeting Long Non-Coding RNAs in Hepatocellular Carcinoma: Progress and Prospects
